beta-Alanine metabolism; rn00640 Propanoate metabolism; rn00720 Carbon fixation pathways in prokaryotes; rn01100 Metabolic pathways; rn01120 Microbial metabolism in diverse environments; rn01200 Carbon metabolism in Acinetobacter baumannii ATCC 19606 = CIP 70.34 = JCM 6841
Subsystem of Curated model of A. baumannii ATCC 19606 (BioModels MODEL2406250008), a genome-scale metabolic model of Acinetobacter baumannii ATCC 19606 = CIP 70.34 = JCM 6841. It holds 1 reaction and 14 genes.

- 3-Hydroxypropionyl-CoA <=> Propenoyl-CoA + H2O in the cytoplasm. 3-Hydroxypropionyl-CoA hydro-lyase (EC 4.2.1.17, 4.2.1.116), encoded by PROKKA_00997 or PROKKA_00568 or PROKKA_03338 or PROKKA_03672 or PROKKA_03728 or PROKKA_03089 or PROKKA_01638 or PROKKA_02023 or PROKKA_03742 or PROKKA_03721 or PROKKA_03671 or PROKKA_00204 or PROKKA_00996 or PROKKA_00821.